a UDP-3-O-[(3R)-3-hydroxyacyl]-N-acetyl-alpha-D-glucosamine (cpd39476) in ModelSEED biochemistry

formula C20H28N3O19P2R, charge -2; SMILES *[C@@H](O)CC(=O)O[C@H]1[C@H](O)[C@@H](CO)O[C@H](OP(=O)([O-])OP(=O)([O-])OC[C@H]2O[C@@H](n3ccc(=O)[nH]c3=O)[C@H](O)[C@@H]2O)[C@@H]1NC(C)=O

ChEBI 173225

Formed in:
- UDP-N-acetylglucosamine + a (3R)-hydroxyacyl-[ACP] <=> ACP + a UDP-3-O-[(3R)-3-hydroxyacyl]-N-acetyl-alpha-D-glucosamine (rxn56402)
Consumed in:
- H2O + a UDP-3-O-[(3R)-3-hydroxyacyl]-N-acetyl-alpha-D-glucosamine <=> Acetate + a UDP-3-O-[(3R)-3-hydroxyacyl]-alpha-D-glucosamine (rxn56403)